A KEGG ortholog group

This ortholog is mini-ribonuclease III.
KEGG ortholog K11145
Symbol: mrnC
EC: 3.1.26.-

## Genes in model organisms
* Arabidopsis thaliana (thale cress): AT1G55140, AT3G13740
* Bacillus subtilis subsp. subtilis 168: mrnC
* Oryza sativa japonica (Japanese rice): 4338401, 4350155
* Synechocystis sp. PCC 6803: slr0954
